Dipeptides-With-Proline-Carboxy (cpd26976) in ModelSEED biochemistry

formula C7H11N2O3R, charge 0; SMILES *[C@H]([NH3+])C(=O)N1CCC[C@H]1C(=O)[O-]

Synonyms: Xaa-Pro; a dipeptide with a C-terminal L-proline; a dipeptide with proline at carboxy terminal

MetaCyc Dipeptides-With-Proline-Carboxy

Formed in:
- H2O + Xaa-Pro-Dipeptidyl-Peptidase-Substrates <=> N-Terminal amino acid + Dipeptides-With-Proline-Carboxy (rxn45424, EC 3.4.14.11)
Consumed in:
- H2O + Dipeptides-With-Proline-Carboxy <=> L-Proline + Amino-Acids-20 (rxn18049, EC 3.4.13.9)